GMPS
Type: protein
Organism: Homo sapiens
Identifier: P49915
Protein name: GMP synthase [glutamine-hydrolyzing]

Curated causal relations that act on it:
TP53 (Cellular tumor antigen p53) represses the expression of GMPS by transcriptional regulation.
  Evidence (PMID 27939741; Homo sapiens, Hep-G2 cell, SK-HEP-1 cell, HuH-6 cell): Herein, we identified GMP synthetase (GMPS), a key enzyme of de novo purine biosynthesis, as an important p53 repression target using a large-scale proteomics approach. This p53-mediated repression of GMPS could be validated by immunoblotting in Sk-Hep1, HepG2, and HuH6 cells.

TRIM21 (E3 ubiquitin-protein ligase TRIM21) down-regulates GMPS by ubiquitination.
  Evidence (PMID 24462112; Homo sapiens): Cytoplasmic sequestration of gmps requires ubiquitylation by trim21, a ubiquitin ligase associated with autoimmune disease.